acivicin
Bos taurus, Comparative Toxicogenomics Database, MeSH C006303

Acivicin results in decreased activity of protein:
- GGT1 (PMID 15629191)
